Pathway figure: Key signaling cascades in mammary gland affected by obesity in lactogenesis
Paper: Etiology of Delayed Lactogenesis in Obesity. Gema Gomez-Casado, et al. Biomedicines. 2025 Aug;13(8). PMC12383530, F3
Automatic matches of the figure's words to Homo sapiens gene names (unchecked): LEPR, JAK2, STAT3, UGP2, CSN2

Caption: Key signaling cascades in mammary gland affected by obesity in lactogenesis. Obesity promotes insulin and prolactin resistance and is characterized by elevated leptin levels. Insulin signaling through the PI3K–AKT pathway, essential for milk protein synthesis, is impaired. Simultaneously, high basal phosphorylation of STAT5 downstream of the prolactin receptor leads to a blunted prolactin response. Elevated leptin engages the JAK2–STAT3 pathway preventing further STAT5 activation and contributing to delayed lactogenesis
